Possible Homo sapiens genes, matched automatically to the figure's text: LTA, TLR2, TLR9

Caption: Bacterial and host effector molecules with potential probiotic effects. Lactobacillus strains are able to induce IL‐10‐producing, regulatory T cells (T reg) through DC‐SIGN interaction (1). They can also induce hyporesponsive CD4+ T‐cell populations after DC interaction (2). Lipoteichoic acid (LTA) composition is responsible for the differential modulation of cytokine production (3). Modulation of inflammatory responses by inactivation of the NF‐κB signalling pathway is achieved through proteasome inhibition after IEC recognition of soluble probiotic components (4) or after recognition of bacterial motifs (e.g. CpG DNA by TLR9 receptors) (6). The induction of Hsps (either via 4 or 5) stabilizing the actin cytoskeleton would strengthen the mucosal barrier. Pathogen attachment and growth could be counteracted by strains possessing mannose adhesins (7) or by induction of hBD2 in IECs (8). M cell is an epithelial cell specialized in antigen uptake and transport. Reproduced and adapted with permission from ), Elsevier Ltd.
Paper: Probiotics genomics. Roland J. Siezen, et al. Microb Biotechnol. 2010 Jan;3(1):1-9. PMC3815941, Figure 3
Pathway figure: Bacterial and host effector molecules with potential probiotic effects
